glyceryl monostearate
Homo sapiens, Comparative Toxicogenomics Database, MeSH C048159

Glyceryl monostearate results in decreased expression of mRNA:
- CLDN1, TJP1 (PMID 38309685)

Glyceryl monostearate results in increased expression of mRNA:
- ATF3 (PMID 38309685)
